Bupropion
organism not stated, Comparative Toxicogenomics Database, MeSH D016642

Interactions in context:
- CYP2B6 protein affects the metabolism of Bupropion (PMID 12598790)
- CYP2B6 protein results in increased hydroxylation of Bupropion (PMID 29723517)
- terpinyl acetate inhibits the reaction [CYP2B6 protein results in increased hydroxylation of Bupropion] (PMID 29723517)
